Organism: Mus musculus

Ligands in cell-cell communication lists:
1. 27-Hydroxycholesterol: listed by MEBOCOST; metabolite receptor
2. Amigo1 (Amphoterin-induced protein 1): listed by NicheNet v1; predicted
3. Farnesyl pyrophosphate: listed by MEBOCOST; metabolite receptor

Receptor: Gpr183
Protein name: G protein-coupled receptor 183